NRP-1 gene expression generating axis of stem-cell properties
Revealing neuropilin expression patterns in pancreatic cancer: From single‑cell to therapeutic opportunities (Review). Sikun Meng, et al. Oncol Lett. 2024 Mar;27(3). PMC10831399, F3

NRP-1 gene expression generating axis of stem-cell properties. (A) NRP-1 was involved in the Wnt/β-catenin-signaling-dependent CSC generation and the Nanog and Oct-3/4 signaling pathway mechanisms, endowing cells with biological properties resembling those of ESCs (ES-like property), such as self-renewal, pluripotency and the reversibility of cellular states, which are hallmarks of ESCs. (B) RNA binding protein, Lin28B, is involved in the control of let-7 and miRNA stability, which plays a role in controlling cell differentiation and cell stemness. NRP, neuropilin; CSCs, cancer stem cells; ESC, embryonic stem cells; miR/miRNA, microRNA; UTR, untranslated region; let-7, let-7 microRNA; TUT4, Terminal uridylyltransferase 4; ZCCHC11, zinc-finger, CCHC domain-containing protein 11; Lin28B, Lin-28 homolog B

Candidate Homo sapiens genes, from OCR of the figure and alias matching: NRP1, NANOG, LIN28B
